MNXR182453: 4-methylsterol monooxygenase

Reaction: 4alpha-methylzymosterol + 3 NAD(P)H + 3 O2 = 3 NAD(P) + 4alpha-carboxyzymosterol + 4 H2O
Not balanced or not checked.
EC numbers: 1.14.13.72 (Transferred entry: 1.14.18.9)

The same reaction in each source database:
- ModelSEED rxn37748 (4-methylsterol monooxygenase; RXN-13709.c): 3 O2 + 2 H+ + 4-methylzymosterol + 3 NADH-P-OR-NOP = 4 H2O + 4alpha-carboxy-5alpha-cholesta-8,24-dien-3beta-ol + 3 NAD-P-OR-NOP
